Xylulose-5-Phosphate biosynthetic process 1 (Mouse)
GO-CAM causal activity model. Organism: Mus musculus.
Gene products: Gpi1, Taldo1, Tkt, Tpi1

Steps, upstream to downstream:
1. triose-phosphate isomerase activity, enabled by Tpi1 [PMID 3443296]
   glycerone phosphate(2-) => D-glyceraldehyde 3-phosphate(2-)
   occurs in: cytosol
   part of: glycolytic process [PMID 30174313]
   provides input for step 3 (Tkt transketolase activity)
2. glucose-6-phosphate isomerase activity, enabled by Gpi1 [PMID 27103217]
   occurs in: cytosol
   output: beta-D-fructofuranose 6-phosphate(2-)
   part of: glycolytic process [PMID 27103217]
   provides input for step 3 (Tkt transketolase activity); step 4 (Taldo1 transaldolase activity)
3. transketolase activity, enabled by Tkt [PMID 5360673]
   beta-D-fructofuranose 6-phosphate(2-) + D-glyceraldehyde 3-phosphate(2-) => D-erythrose 4-phosphate(2-) + D-xylulose 5-phosphate(2-) [PMID 5360673]
   occurs in: cytosol [PMID 5360673]
   part of: D-xylulose 5-phosphate biosynthetic process [PMID 5360673]
   provides input for step 4 (Taldo1 transaldolase activity)
4. transaldolase activity, enabled by Taldo1 [PMID 5360673]
   D-erythrose 4-phosphate(2-) + beta-D-fructofuranose 6-phosphate(2-) => D-glyceraldehyde 3-phosphate(2-) + sedoheptulose 7-phosphate [PMID 5360673]
   occurs in: cytosol [PMID 5360673]
   part of: D-xylulose 5-phosphate biosynthetic process
   provides input for step 3 (Tkt transketolase activity)